A KEGG ortholog group

## Functional classification
  KEGG Orthology (KO) > Not Included in Pathway or Brite > Unclassified: metabolism > Energy metabolism

Name of this ortholog: H+/Na+-translocating ferredoxin:NAD+ oxidoreductase subunit G
KEGG ortholog K03612
Symbol: rnfG

## Genes in model organisms
  Escherichia coli K-12 MG1655: rsxG
  Pseudomonas aeruginosa PAO1: PA3493

## Cross-references
  COG: COG2869
  TC: 3.D.6.1

## References
  Biegel E et al. Genetic, immunological and biochemical evidence for a Rnf complex in the acetogen Acetobacterium woodii. Environ Microbiol 11:1438-43 (2009) doi:10.1111/j.1462-2920.2009.01871.x
